omega-conotoxin-MVIIC
Rattus norvegicus, Comparative Toxicogenomics Database, MeSH C075851

Interactions in context:
- omega-conotoxin-MVIIC promotes the reaction [Isradipine inhibits the reaction [CACNA1E protein results in increased transport of Barium]] (PMID 11179973)

Effects on cell and tissue processes:
- omega-conotoxin-MVIIC affects dopamine metabolic process, in Corpus Striatum (PMID 36427774)
- [omega-conotoxin-MVIIC affects dopamine metabolic process] which results in decreased secretion of 3,4-Dihydroxyphenylacetic Acid, in Corpus Striatum (PMID 36427774)
- [omega-conotoxin-MVIIC affects dopamine metabolic process] which results in decreased secretion of Homovanillic Acid, in Corpus Striatum (PMID 36427774)
- [omega-conotoxin-MVIIC co-treated with phosphinothricin] affects dopamine metabolic process, in Corpus Striatum (PMID 36427774)
- [[omega-conotoxin-MVIIC co-treated with phosphinothricin] affects dopamine metabolic process] which results in increased secretion of 3,4-Dihydroxyphenylacetic Acid, in Corpus Striatum (PMID 36427774)
- [[omega-conotoxin-MVIIC co-treated with phosphinothricin] affects dopamine metabolic process] which results in increased secretion of Homovanillic Acid, in Corpus Striatum (PMID 36427774)
- omega-conotoxin-MVIIC inhibits the reaction [phosphinothricin results in increased dopamine secretion], in Corpus Striatum (PMID 36427774)
- omega-conotoxin-MVIIC inhibits the reaction [4-Aminopyridine results in increased glutamate secretion], in Cerebral Cortex, Synaptosomes (PMID 35643327)
- omega-conotoxin-MVIIC inhibits the reaction [4-Aminopyridine results in increased positive regulation of glutamate secretion, neurotransmission], in Hippocampus, Synaptosomes (PMID 28132918, 31264847)
